Reaction: 2 nitrite + 2 H(+) + 2 acetone = O2 + 2 2-nitropropane
Mass and charge balanced.
Compounds:
- nitrite (MNXM107; chebi:16301), NO2, charge -1, SMILES O=N[O-]
- H(+) (MNXM1; mnx:PROTON), H, charge 1, SMILES [H+]
- acetone (MNXM398; chebi:15347), C3H6O, charge 0, SMILES CC(C)=O
- O2 (MNXM735438; chebi:15379), O2, charge 0, SMILES O=O
- 2-nitropropane (MNXM9868; chebi:16037), C3H7NO2, charge 0, SMILES CC(C)[N+](=O)[O-]

The same reaction in each source database:
- BiGG: 2 H+ + 2 Nitrite + 2 Acetone = O2 O2 + 2 2-Nitropropane
- SABIO-RK: 0.5 O2 + 2-Nitropropane = Acetone + Nitrite
- ModelSEED: O2 + 2 2-Nitropropane = 2 Nitrite + 2 Acetone
- ModelSEED: 0.5 O2 + 2-Nitropropane = Nitrite + Acetone

Names: 2-nitropropane dioxygenase; 2-Nitropropane:oxygen 2-oxidoreductase; 2NPDO; 2-NITROPROPANE-DIOXYGENASE-RXN; nitronate monooxygenase
EC numbers: 1.13.11.32 (Transferred entry: 1.13.12.16); 1.13.12.16 (nitronate monooxygenase)
Source identifiers: BiGG NPPDO, SABIO-RK 15163, ModelSEED rxn00019, ModelSEED rxn12295
MetaNetX MNXR102013
